MNXR157631: Galactolipid galactosyltransferase(20:5(5Z,8Z,11Z,14Z,17Z)/16:0)

Reaction: 1,2-Diacyl-sn-glycerol(20:5(5Z,8Z,11Z,14Z,17Z)/16:3(6Z,9Z,12Z)) + Digalactosyl-diacylglycerol(20:5(5Z,8Z,11Z,14Z,17Z)/16:0) = 1,2-Diacyl-3-O-galactosyl-sn-glycerol(20:5(5Z,8Z,11Z,14Z,17Z)/16:0) + 1,2-Diacyl-3-O-galactosyl-sn-glycerol(20:5(5Z,8Z,11Z,14Z,17Z)/16:3(6Z,9Z,12Z))
Not balanced or not checked.
Compounds:
- 1,2-Diacyl-sn-glycerol(20:5(5Z,8Z,11Z,14Z,17Z)/16:3(6Z,9Z,12Z)) (MNXM1091566; biggM:12dgr205n3163n4)
- Digalactosyl-diacylglycerol(20:5(5Z,8Z,11Z,14Z,17Z)/16:0) (MNXM1092844; biggM:dgdg205n3160)
- 1,2-Diacyl-3-O-galactosyl-sn-glycerol(20:5(5Z,8Z,11Z,14Z,17Z)/16:0) (MNXM1093377; biggM:mgdg205n3160)
- 1,2-Diacyl-3-O-galactosyl-sn-glycerol(20:5(5Z,8Z,11Z,14Z,17Z)/16:3(6Z,9Z,12Z)) (MNXM1093380; biggM:mgdg205n3163n4)

The same reaction in each source database:
- BiGG GGGT_EPA_PALM_16_h (Galactolipid galactosyltransferase(20:5(5Z,8Z,11Z,14Z,17Z)/16:0)): Digalactosyl-diacylglycerol(20:5(5Z,8Z,11Z,14Z,17Z)/16:0) + 1,2-Diacyl-sn-glycerol(20:5(5Z,8Z,11Z,14Z,17Z)/16:3(6Z,9Z,12Z)) = 1,2-Diacyl-3-O-galactosyl-sn-glycerol(20:5(5Z,8Z,11Z,14Z,17Z)/16:0) + 1,2-Diacyl-3-O-galactosyl-sn-glycerol(20:5(5Z,8Z,11Z,14Z,17Z)/16:3(6Z,9Z,12Z))
